EC 1.2.1.28: benzaldehyde dehydrogenase (NAD+) (BRENDA) (part 3 of 3)
Reaction: benzaldehyde + NAD+ + H2O = benzoate + NADH + H+

Protein in Rhodococcus ruber UKMP-5M: isolated from oilcontaminated soils in Malaysia [BRENDA reference 763165]
Natural substrates and products in Rhodococcus ruber UKMP-5M: benzaldehyde + H2O + NAD+ -> benzoate + NADH + 2 H+ [BRENDA reference 763165]
Substrates and products in Rhodococcus ruber UKMP-5M: metabolite identification by gas chromatography mass spectrometry (GC-MS) [BRENDA reference 763165]

Protein in Acinetobacter calcoaceticus N.C.I.B. 8250: N.C.I.B. 8250 [Livingstone 1972]
Natural substrates and products in Acinetobacter calcoaceticus N.C.I.B. 8250: benzaldehyde + NAD+ + H2O -> benzoate + NADH + H+ [Livingstone 1972]

Natural substrates and products in Pseudomonas putida LW-4: benzaldehyde + NAD+ + H2O -> benzoate + NADH + H+ [Van den Tweel 1986]

Protein in Pseudomonas putida ATCC 12633: mdlD (Q84DC3) [Zahniser 2017]

References:
[Van den Tweel 1986] Van den Tweel, W.J.J.; Smits, J.P.; de Bont, J.A.M. Microbial metabolism of D- and L-phenylglycine by Pseudomonas putida LW-4 (1986), Arch. Microbiol., 144, 169-174.
[Livingstone 1972] Livingstone, A.; Fewson, C.A.; Kennedy, S.I.T.; Zatman, L.J. Two benzaldehyde dehydrogenases in bacterium N.C.I.B. 8250. Distinguishing properties and regulation (1972), Biochem. J., 130, 927-935.
[BRENDA reference 763165] BRENDA reference 763165 
[Zahniser 2017] Zahniser, M.P.D.; Prasad, S.; Kneen, M.M.; Kreinbring, C.A.; Petsko, G.A.; Ringe, D.; McLeish, M.J. Structure and mechanism of benzaldehyde dehydrogenase from Pseudomonas putida ATCC 12633, a member of the Class 3 aldehyde dehydrogenase superfamily (2017), Protein Eng. Des. Sel., 30, 271-278 .